Glycosyltransferase family 90
Organism: Homo sapiens
Source: HGNC, mainclass

Members (3):
- POGLUT1, POGLUT2, POGLUT3